Lipopolysaccharide biosynthesis in Salmonella schwarzengrund (strain CVM19633)

Class: Bacterial outer membrane biogenesis

Member: Bifunctional polymyxin resistance protein ArnA, gene arnA (SeSA_A2527), UniProt B4TPI2, EC 2.1.2.13, 1.1.1.305
  UDP-alpha-D-glucuronate + NAD(+) = UDP-beta-L-threo-pentopyranos-4-ulose + CO2 + NADH [RHEA:24702]
  UDP-4-amino-4-deoxy-beta-L-arabinose + (6R)-10-formyltetrahydrofolate = UDP-4-deoxy-4-formamido-beta-L-arabinose + (6S)-5,6,7,8-tetrahydrofolate + H(+) [RHEA:24706]
  Evidence for the pathway: by sequence model
Member: UDP-4-amino-4-deoxy-L-arabinose--oxoglutarate aminotransferase, gene arnB (SeSA_A2525), UniProt B4TPI0, EC 2.6.1.87
  UDP-4-amino-4-deoxy-beta-L-arabinose + 2-oxoglutarate = UDP-beta-L-threo-pentopyranos-4-ulose + L-glutamate [RHEA:24710]
  Cofactors: pyridoxal 5'-phosphate
  Evidence for the pathway: by sequence model
Member: Undecaprenyl-phosphate 4-deoxy-4-formamido-L-arabinose transferase, gene arnC (SeSA_A2526), UniProt B4TPI1, EC 2.4.2.53
  UDP-4-deoxy-4-formamido-beta-L-arabinose + di-trans,octa-cis-undecaprenyl phosphate = 4-deoxy-4-formamido-alpha-L-arabinopyranosyl di-trans,octa-cis-undecaprenyl phosphate + UDP [RHEA:27722]
  Location: Cell inner membrane; Multi-pass membrane protein
  Evidence for the pathway: by sequence model
Member: Probable 4-deoxy-4-formamido-L-arabinose-phosphoundecaprenol deformylase ArnD, gene arnD (SeSA_A2528), UniProt B4TPI3, EC 3.5.1.n3
  4-deoxy-4-formamido-alpha-L-arabinopyranosyl di-trans,octa-cis-undecaprenyl phosphate + H2O = 4-amino-4-deoxy-alpha-L-arabinopyranosyl di-trans,octa-cis-undecaprenyl phosphate + formate [RHEA:27734]
  Evidence for the pathway: by sequence model
Member: Probable 4-amino-4-deoxy-L-arabinose-phosphoundecaprenol flippase subunit ArnE, gene arnE (SeSA_A2530), UniProt B4TPI5
  Location: Cell inner membrane; Multi-pass membrane protein
  Function: Translocates 4-amino-4-deoxy-L-arabinose-phosphoundecaprenol (alpha-L-Ara4N-phosphoundecaprenol) from the cytoplasmic to the periplasmic side of the inner membrane.
  Evidence for the pathway: by sequence model
Member: Probable 4-amino-4-deoxy-L-arabinose-phosphoundecaprenol flippase subunit ArnF, gene arnF (SeSA_A2531), UniProt B4TPI6
  Location: Cell inner membrane; Multi-pass membrane protein
  Function: Translocates 4-amino-4-deoxy-L-arabinose-phosphoundecaprenol (alpha-L-Ara4N-phosphoundecaprenol) from the cytoplasmic to the periplasmic side of the inner membrane.
  Evidence for the pathway: by sequence model
Member: 2-dehydro-3-deoxyphosphooctonate aldolase, gene kdsA (SeSA_A1909), UniProt B4TXT8, EC 2.5.1.55
  D-arabinose 5-phosphate + phosphoenolpyruvate + H2O = 3-deoxy-alpha-D-manno-2-octulosonate-8-phosphate + phosphate [RHEA:14053]
  Location: Cytoplasm
  Evidence for the pathway: by sequence model
Member: 3-deoxy-manno-octulosonate cytidylyltransferase, gene kdsB (SeSA_A1102), UniProt B4TRV0, EC 2.7.7.38
  3-deoxy-alpha-D-manno-oct-2-ulosonate + CTP = CMP-3-deoxy-beta-D-manno-octulosonate + diphosphate [RHEA:23448]
  Location: Cytoplasm
  Function: Activates KDO (a required 8-carbon sugar) for incorporation into bacterial lipopolysaccharide in Gram-negative bacteria.
  Evidence for the pathway: by sequence model
